Pathway figure: Biotin synthesis and uptake in E
Paper: Solitary BioY Proteins Mediate Biotin Transport into Recombinant Escherichia coli. Friedrich Finkenwirth, et al. J Bacteriol. 2013 Sep;195(18):4105-4111. PMC3754743, F1

Caption: Biotin synthesis and uptake in E. coli wild-type and ΔbioH ΔyigM::Km strains. (A) Wild type. BioC targets a portion of malonyl-ACP to biotin synthesis by converting it to malonyl-ACP methyl ester (). Two rounds (condensation with malonyl-ACP and decarboxylation, reduction, dehydration, and reduction) of the fatty acid biosynthesis pathway result in pimeloyl-ACP methyl ester. The latter compound is converted into pimeloyl-ACP by the BioH methyl esterase. Biotin is produced from that intermediate in a universal four-step path via 7-oxo-8-aminononanic acid (7-keto-8-aminopelargonic acid [KAPA]), 7,8-diaminononanic acid (7,8-diaminopelargonic acid [DAPA]) and dethiobiotin. See reference for a review of biotin biosynthesis. YigM has recently been identified as the long-sought-after high-affinity biotin transporter (). (B) The ΔbioH ΔyigM::Km strain can neither produce nor take up biotin since bioH and yigM are deleted. PimA-producing recombinants are predicted to grow on pimelic acid provided that this compound enters the cells and pimeloyl-CoA (the product of the PimA-catalyzed pimelic acid:coenzyme A ligase reaction) serves as a substrate for BioF.
